Participants:
- a ganglioside GM1 (d18:1(4E)) [α-N-acetylneuraminosyl-(2→3)-[β-D-galactosyl-(1→3)-N-acetyl-β-D-galactosaminyl-(1→4)]-β-D-galactosyl-(1→4)-β-D-glucosyl-(1↔1')--N-acylsphingosine(1−)]: CHEBI:77709; formula C56H95N3O31R, charge -1; SMILES *C(=O)N[C@@H](CO[C@@H]1O[C@H](CO)[C@@H](O[C@@H]2O[C@H](CO)[C@H](O[C@@H]3O[C@H](CO)[C@H](O)[C@H](O[C@@H]4O[C@H](CO)[C@H](O)[C@H](O)[C@H]4O)[C@H]3NC(C)=O)[C@H](O[C@]3(C(=O)[O-])C[C@H](O)[C@@H](NC(C)=O)[C@H]([C@H](O)[C@H](O)CO)O3)[C@H]2O)[C@H](O)[C@H]1O)[C@H](O)/C=C/CCCCCCCCCCCCC
- H2O [water]: CHEBI:15377; formula H2O, charge 0; SMILES O
- a ganglioside GA1 (d18:1(4E)) [β-D-Gal-(1→3)-β-D-GalNAc-(1→4)-β-D-Gal-(1→4)-β-D-Glc-(1↔1')-Cer]: CHEBI:27938; formula C45H79N2O23R, charge 0; SMILES *C(=O)N[C@@H](CO[C@@H]1O[C@H](CO)[C@@H](O[C@@H]2O[C@H](CO)[C@H](O[C@@H]3O[C@H](CO)[C@H](O)[C@H](O[C@@H]4O[C@H](CO)[C@H](O)[C@H](O)[C@H]4O)[C@H]3NC(C)=O)[C@H](O)[C@H]2O)[C@H](O)[C@H]1O)[C@H](O)/C=C/CCCCCCCCCCCCC
- N-acetylneuraminate: CHEBI:35418; formula C11H18NO9, charge -1; SMILES CC(=O)N[C@H]1[C@H]([C@H](O)[C@H](O)CO)OC(O)(C(=O)[O-])C[C@@H]1O
Reaction SMILES (left to right): *C(=O)N[C@@H](CO[C@@H]1O[C@H](CO)[C@@H](O[C@@H]2O[C@H](CO)[C@H](O[C@@H]3O[C@H](CO)[C@H](O)[C@H](O[C@@H]4O[C@H](CO)[C@H](O)[C@H](O)[C@H]4O)[C@H]3NC(C)=O)[C@H](O[C@]3(C(=O)[O-])C[C@H](O)[C@@H](NC(C)=O)[C@]([H])([C@H](O)[C@H](O)CO)O3)[C@H]2O)[C@H](O)[C@H]1O)[C@H](O)/C=C/CCCCCCCCCCCCC.[H]O[H]>>*C(=O)N[C@@H](CO[C@@H]1O[C@H](CO)[C@@H](O[C@@H]2O[C@H](CO)[C@H](O[C@@H]3O[C@H](CO)[C@H](O)[C@H](O[C@@H]4O[C@H](CO)[C@H](O)[C@H](O)[C@H]4O)[C@H]3NC(C)=O)[C@H](O)[C@H]2O)[C@H](O)[C@H]1O)[C@H](O)/C=C/CCCCCCCCCCCCC.[H][C@@]1([C@H](O)[C@H](O)CO)OC(O)(C(=O)[O-])C[C@H](O)[C@H]1NC(C)=O
Status: approved, chemically balanced.

Enzymes curated in Swiss-Prot (4 proteins, 4 organisms):
- Bos taurus (Bovine): NEU3, Sialidase-3 (O97859; physiological direction left-to-right; by similarity)
- Homo sapiens (Human): NEU3, Sialidase-3 (Q9UQ49; physiological direction left-to-right; by similarity)
- Mus musculus (Mouse): Neu3, Sialidase-3 (Q9JMH7; physiological direction left-to-right; curator inference; PMID:11696012)
- Rattus norvegicus (Rat): Neu3, Sialidase-3 (Q99PW5; physiological direction left-to-right; by similarity)

Literature: PMID:11696012

These participants make up RHEA:48072: a ganglioside GM1 (d18:1(4E)) + H2O = a ganglioside GA1 (d18:1(4E)) + N-acetylneuraminate
Specific form of: a ganglioside GM1 + H2O = a ganglioside GA1 + N-acetylneuraminate (RHEA:47872)
